SynGO synapse annotation of Ppp1cc
Organism: Rattus norvegicus
Type: Gene Ontology causal activity model
Rationale: Fig.3: "Electron and light photomicrographs of PP1 immunoreactivity in the caudatoputamen. (A and B) Electron micrographs of immunoreactivity for PPla in the caudatoputamen. (A) Robust immunoreactivity for PP1a is present in dendritic spine heads (S). Weak immunoreactivity is present in dendritic shafts (D). Some axon terminals are also immunoreactive (AT). (Inset) The postsynaptic density (PSD; arrowhead) in the dendrite (D) is labeled." - "At the electron microscopic level, dendritic spine heads and spine necks were strongly immunoreactive (Fig. 3 A and B). Immunoreactivity was also observed in PSDs, but this immunoreactivity must be interpreted with caution, since immunoreaction product generated elsewhere in the spine could diffuse to the PSD and become fixed to it during osmication." - Note: the authors do only show the data from PPP1CA, but state: "Similar images are observed for PPlgamma1 (not shown).". Experimental description: "Six male Sprague-Dawley rats were transcardially perfused with 100 ml of phosphate buffer (0.1 M, pH 7..."
Gene products: Ppp1cc

Annotated activities:
1. activity of Ppp1cc [electron microscopy, immunodetection assay: PMID 7724573]
   occurs in: presynapse (part of caudate-putamen) [PMID 7724573]